Crp regulon
Erwinia carotovora subsp. atroseptica SCRI1043, RegPrecise 3

Biological process: Carbon catabolism
Effector: Cyclic 3',5'-AMP
Regulator family: CRP
Regulator locus tag: ECA4064
Regulog: Crp - Enterobacteriales
Regulator type: Transcription factor
Regulation mode: activator (repressor)
Size: 175 genes in 105 operons
Method: comparative genomics reconstruction; positions are relative to the first gene's start codon

Regulated operons:
- fadL. Sites: AATTTTTATCTTCCTTATATTT at -332 (score 3.8); TTTAGTGATATCAGTCACATTA at -262 (score 4.9). Genes: fadL (ECA3081): Long-chain fatty acid transport protein.
- guaB-guaA. Site: CATTGTGAGCCAGATCAAATTT at -175 (score 4.8). Genes: guaB (ECA3209): inosine-5'-monophosphate dehydrogenase; guaA (ECA3208): bifunctional GMP synthase/glutamine amidotransferase protein.
- aaeR. Site: TAGTGTGATCTAAATCACTTTT at -37 (score 5.1). Genes: aaeR (ECA0276): LysR-family transcriptional regulator.
- ackA-pta. Site: AGGTATGATGTTAATCATAAAT at -95 (score 4.2). Genes: ackA (ECA3039): acetate kinase; pta (ECA3040): phosphate acetyltransferase.
- acs-yjcH-actP. Sites: TATTGTGACATACATCACTTAT at -203 (score 5); TTGCGTGATCAATCGCGCAAAA at -97 (score 4.1). Genes: acs (ECA0808): acetyl-coenzyme A synthetase; yjcH (ECA0807): membrane protein; actP (ECA0806): acetate permease.
- aldA. Site: AAGTATGACGGGTATATCACTT at -36 (score 3.6). Genes: aldA (ECA0118): aldehyde dehydrogenase A.
- araB-araA. Site: ACCTTTGACCAGCTTCACAAAA at -133 (score 3.9). Genes: araB (ECA2274): L-ribulokinase; araA (ECA2275): L-arabinose isomerase.
- argE. Site: TATTGTATTTTTATTCAAAATA at -65 (score 4). Genes: argE (ECA0191): acetylornithine deacetylase.
- argR. Site: TTATGTGACTCAGGACGCATTT at -172 (score 4.4). Genes: argR (ECA0684): arginine repressor.
- ascF-ascB. Sites: CATGGCGATCGTGGTCACATAA at -255 (score 3.9); TATTGAAATCGCACTCATATAT at -212 (score 3.9). Genes: ascF (ECA2165): hypothetical protein; ascB (ECA2166): 6-phospho-beta-glucosidase.
- aspA-dcuA. Site: ACTCGTGACTACAATCACAGTT at -272 (score 4). Genes: aspA (ECA0621): aspartate ammonia-lyase; dcuA (ECA0620): anaerobic C-4-dicarboxylate symporter.
- atpI-atpB-atpE-atpF-atpH-atpA-atpG-atpD-atpC. Site: TTATGTGAGTCACATCACAGAT at -254 (score 5). Genes: atpI (ECA4519): ATP synthase subunit I; atpB (ECA4518): ATP synthase subunit A; atpE (ECA4517): ATP synthase subunit C; atpF (ECA4516): ATP synthase subunit B; atpH (ECA4515): ATP synthase subunit D; atpA (ECA4514): ATP synthase subunit A; atpG (ECA4513): ATP synthase subunit C; atpD (ECA4512): ATP synthase subunit B; atpC (ECA4511): ATP synthase epsilon subunit.
- b1821. Site: TAGTGTTGTTTGCATCATAAAT at -267 (score 3.8). Genes: b1821 (ECA2389): hypothetical protein.
- cdd. Sites: AATTGAGATACATCTCGCATTT at -130 (score 4.6); TAAAGAGATTCCGATCACAATT at -79 (score 4.5). Genes: cdd (ECA2830): cytidine deaminase.
- citA-citB. Site: AAACGTGTTATTGCTCACAAGT at -104 (score 3.9). Genes: citA (ECA2577): signal transduction histidine kinase regulating citrate/malate metabolism; citB (ECA2578): response regulator receiver and unknown domain protein.
- yacG. Site: AAACGTGTTAAGTATCAAATAG at -53 (score 3.9). Genes: yacG (ECA3804): zinc-binding protein.
- cspE. Site: TTTAGCGACTTTTATCACTTTT at -113 (score 3.9). Genes: cspE (ECA1294): cold shock protein E.
- cysQ. Site: TAAAGTGATTATCGTCTCTAAA at -258 (score 3.7). Genes: cysQ (ECA3601): PAPS (adenosine 3'-phosphate 5'-phosphosulfate) 3'(2'),5'-bisphosphate nucleotidase.
- dctA. Site: TGACGTGATTCAGCTCTTGTTT at -157 (score 3.8). Genes: dctA (ECA4362): C4-dicarboxylate transport protein.
- deaD. Site: CAATTTGAGCCGGTTCACACTT at -96 (score 4.4). Genes: deaD (ECA0718): ATP-independent RNA helicase.
- deoC-deoA-deoB-deoD. Site: AAGTGTGAATGAATGCACAAAA at -282 (score 4.4). Genes: deoC (ECA0727): 2-deoxyribose-5-phosphate aldolase; deoA (ECA0728): thymidine phosphorylase; deoB (ECA0729): phosphopentomutase; deoD (ECA0730): purine nucleoside phosphorylase.
- dgoR-dgoK-dgoA2-dgoA1-dgoT. Site: TTTTGTGATCCAGATTGTAGTA at -164 (score 4.2). Genes: dgoR (ECA4419): GntR domain protein; dgoK (ECA4418): 2-dehydro-3-deoxygalactonokinase; dgoA2 (ECA4417): 2-dehydro-3-deoxy-6-phosphogalactonate aldolase; dgoA1 (ECA4416): Mandelate racemase/muconate lactonizing enzyme, N-terminal domain protein; dgoT (ECA4415): D-galactonate transport.
- epd-pgk. Site: TTTTATGACGCAGGTCACTCTT at -194 (score 4.1). Genes: epd (ECA3913): D-erythrose 4-phosphate dehydrogenase; pgk (ECA3912): phosphoglycerate kinase.
- CKO_01286. Site: TAGATTGATCTAAATCACAATC at -58 (score 4.3). Genes: CKO_01286 (ECA2434): hypothetical protein.
- exuT. Site: TTTTGTGATATCACTCAACTTT at -208 (score 4.8). Genes: exuT (ECA0644): Hexuronate transporter.
- fadD-rnd. Sites: ATTAGTGATCGTTCTCGCAACC at -132 (score 3.8); TAAAATAATGTTAATAACAATA at -75 (score 3.7). Genes: fadD (ECA2372): long-chain-fatty-acid--CoA ligase; rnd (ECA2371): ribonuclease D.
- focA-pflB. Site: CAATATGATCCACATCAAATTT at -79 (score 4.5). Genes: focA (ECA2596): formate transporter; pflB (ECA2597): formate acetyltransferase.
- fruB-fruK-fruA. Site: AAATGTGCGTGATGTCAAAATT at -180 (score 4.1). Genes: fruB (ECA2729): PTS system, fructose-specific IIA/FPr component; fruK (ECA2728): 1-phosphofructokinase; fruA (ECA2727): PTS system, fructose-specific IIBC component.
- fxsA. Sites: AACTGTGATTGTAGTCACGAGT at -245 (score 3.7); AAATGTGCAAAGGCGCACCCAT at -185 (score 3.6). Genes: fxsA (ECA0623): suppressor of F plamsid exlusion of phage T7.
- galE2-galM. Site: ATTCTCGCTGTAGATCACCTTT at -72 (score 3.7). Genes: galE2 (ECA1389): UDP-galactose-4-epimerase; galM (ECA1388): aldose 1-epimerase.
- galT-galK. Site: TATAGTGAAACTGATTACATTG at -154 (score 4). Genes: galT (ECA3171): galactose-1-phosphate uridylyltransferase; galK (ECA3170): galactokinase.
- gapA-yeaD. Site: AATTGTGATGTGTATCACATAA at -235 (score 5.8). Genes: gapA (ECA2344): glyceraldehyde-3-phosphate dehydrogenase; yeaD (ECA2345): Aldose 1-epimerase.
- garD. Sites: TAGTGCGAGGTATTTCACGAAA at -296 (score 4.2); AAATGTGATCAAACTCACCAAA at -204 (score 5.1). Genes: garD (ECA3578): D-galactarate dehydratase.
- CKO_02295. Site: AAAAGTGAACGGGATCACAAAA at -21 (score 4.8). Genes: CKO_02295 (ECA1966): hypothetical protein.
- glnA-glnL-glnG. Site: CTTTGTGATCCCTTTCACGGTG at -265 (score 4.2). Genes: glnA (ECA0029): glutamine synthetase; glnL (ECA0028): nitrogen regulation protein NR(II); glnG (ECA0027): nitrogen regulation protein NR(I).
- glpA-glpB-glpC. Site: TTTAGTGATGCAAATCACACTT at -148 (score 5.1). Genes: glpA (ECA4165): sn-glycerol-3-phosphate dehydrogenase subunit A; glpB (ECA4164): Glycerol-3-phosphate dehydrogenase subunit B; glpC (ECA4163): anaerobic glycerol-3-phosphate dehydrogenase subunit C.
- glpD. Sites: TAATGTGACAACTATCATCATA at -144 (score 4.3); TATTGTTAGCTTCATCACGCAT at -124 (score 4.4). Genes: glpD (ECA4141): glycerol-3-phosphate dehydrogenase.
- glpF-glpK-glpX. Site: TTTTTTGACGCGCAACACACAT at -153 (score 4.3). Genes: glpF (ECA4266): facilitator for glycerol uptake; glpK (ECA4267): glycerol kinase; glpX (ECA4268): fructose 1,6-bisphosphatase II.
- glpT-glpQ. Sites: ATGTTTGATAAAGAGCAAAAAC at -253 (score 3.7); AAGTGTGATTTGCATCACTAAA at -193 (score 4.9). Genes: glpT (ECA4166): glycerol-3-phosphate transporter; glpQ (ECA4167): glycerophosphoryl diester phosphodiesterase.
- CKO_02295. Site: AAAAGTGAACGGGATCACAAAA at -21 (score 4.8). Genes: CKO_02295 (ECA1966): hypothetical protein.
- lacZ-lacY. Sites: CTTTGTGATCGCTTCCACTTTA at -149 (score 4.1); ATATGTTATGGAAAACACAAAT at -92 (score 4.5). Genes: lacZ (ECA1490): beta-D-galactosidase; lacY (ECA1489): lactose permease.
- lpp. Site: TTGTGTAATACTTGTAACGCTA at -56 (score 3.6). Genes: lpp (ECA1866): major outer membrane lipoprotein.
- nagB-nagA-nagC. Site: TTATGTGATAAAAATCACCAAA at -180 (score 5). Genes: nagB (ECA1326): Glucosamine-6-phosphate deaminase (EC 3.5.99.6); nagA (ECA1325): N-acetylglucosamine-6-phosphate deacetylase (EC 3.5.1.25); nagC (ECA1324): N-acetylglucosamine-6P-responsive transcriptional repressor NagC, ROK family.
- nagE. Site: TTTGGTGATTTTTATCACATAA at -202 (score 5). Genes: nagE (ECA1327): PTS system, N-acetylglucosamine-specific IIA component (EC 2.7.1.69) / PTS system, N-acetylglucosamine-specific IIB component (EC 2.7.1.69) / PTS system, N-acetylglucosamine-specific IIC component (EC 2.7.1.69).
- ndh. Site: TAAATTGATATATATCAATTTT at -153 (score 4). Genes: ndh (ECA1815): NADH dehydrogenase (EC 1.6.99.3).
- nupC. Sites: TTTTGCGTCCTTCCTCTCATTT at -84 (score 3.7); AAATTTGGCCTGCCTCATATTT at -31 (score 3.9). Genes: nupC (ECA3183): Nucleoside permease NupC.
- nupC2. Site: AATTGTGACGAAGATCACTTTT at -182 (score 4.9). Genes: nupC2 (ECA0473): Na+ dependent nucleoside transporter.
- ompA. Site: TCTTATGACACAAATCACATCA at -200 (score 3.9). Genes: ompA (ECA1751): outer membrane protein A.
- osmY. Site: TGTTTTGATTTGTTTCGCCTTT at -177 (score 4.3). Genes: osmY (ECA0469): Osmotically inducible protein OsmY.
- pck. Site: TTTTATGATTGCTATCGCGGTT at -81 (score 4). Genes: pck (ECA4106): Phosphoenolpyruvate carboxykinase [ATP] (EC 4.1.1.49).
- ptsG. Site: AAACGTGATAGCAATCAAACAT at -162 (score 4.6). Genes: ptsG (ECA1805): PTS system, glucose-specific IIB component (EC 2.7.1.69) / PTS system, glucose-specific IIC component (EC 2.7.1.69).
- putP. Site: TTGTGCAACCTTGTTAACAAAT at -130 (score 3.7). Genes: putP (ECA4218): Proline/sodium symporter PutP (TC 2.A.21.2.1).
- rhaS-rhaR. Site: CGGTGTGATCCTTGCCACACTT at -144 (score 3.9). Genes: rhaS (ECA0441): L-rhamnose operon regulatory protein RhaS; rhaR (ECA0442): L-rhamnose operon transcriptional activator RhaR.
- rhaT. Site: TTTTGTGATCCTGCCTATATCA at -193 (score 3.6). Genes: rhaT (ECA0450): L-rhamnose-proton symport.
- sdaC-sdaB. Site: TTCTGTGATCGCCTCAATATTA at -195 (score 3.7). Genes: sdaC (ECA3158): Serine transporter; sdaB (ECA3159): L-serine dehydratase 1.
- sdhC-sdhD-sdhA-sdhB. Site: ATTCGTGATCTAAATCACTGTT at -265 (score 4.7). Genes: sdhC (ECA1357): Succinate dehydrogenase cytochrome b-556 subunit; sdhD (ECA1358): Succinate dehydrogenase hydrophobic membrane anchor protein; sdhA (ECA1359): Succinate dehydrogenase flavoprotein subunit (EC 1.3.99.1); sdhB (ECA1360): Succinate dehydrogenase iron-sulfur protein (EC 1.3.99.1).
- serA. Site: TTTGGTACTTAATATCACATTT at -214 (score 3.9). Genes: serA (ECA3905): D-3-phosphoglycerate dehydrogenase.
- spr. Site: TAATGTGCATTCTGGCACACTT at -159 (score 3.9). Genes: spr (ECA2735): predicted peptidase, outer membrane lipoprotein.
- araT-abfA. Site: ATTTGCTATATCCATCACACTT at -129 (score 4.4). Genes: araT (ECA3792): putative permease of the Na+:galactoside symporter family; abfA (ECA3793): Alpha-L-arabinofuranosidase II precursor (EC 3.2.1.55).
- CKO_00488. Sites: TAATGTGATTAACATCCAAAAA at -246 (score 4.5); AACTGTGACCGGCTTAGCACAA at -196 (score 4). Genes: CKO_00488 (ECA3772): LacI-family transcriptional regulator.
- tesB. Site: TAGTATGATTCAATAAACACAA at -154 (score 3.7). Genes: tesB (ECA1162): Acyl-CoA thioesterase II (EC 3.1.2.-).
- tsx. Site: TTATGTGATTAAAATCACATAA at -172 (score 5.5). Genes: tsx (ECA3796): Nucleoside-specific channel-forming protein Tsx precursor.
- udp. Site: AAAAGTGATTTAAGTCACATTT at -197 (score 5.1). Genes: udp (ECA0185): Uridine phosphorylase (EC 2.4.2.3).
- uxaC. Sites: AAAGTTGAGTGATATCACAAAA at -229 (score 4.1); TTTTGCGATCATGACCTCACAA at -109 (score 3.8); TCCTGTGAGATATTGCGCATAA at -86 (score 3.7). Genes: uxaC (ECA0645): Uronate isomerase (EC 5.3.1.12).
- xylA-xylB. Sites: TTTTTTGATGCGGGTCATATTT at -223 (score 4.7); TTTTGCGACACAGCGCACATTT at -135 (score 4.4). Genes: xylA (ECA0097): Xylose isomerase (EC 5.3.1.5); xylB (ECA0096): Xylulose kinase (EC 2.7.1.17).
- xylF-xylG-xylH-xylR. Site: AAATATGACCCGCATCAAAAAA at -272 (score 4.5). Genes: xylF (ECA0098): Xylose ABC transporter, periplasmic xylose-binding protein XylF; xylG (ECA0099): D-xylose transport ATP-binding protein XylG; xylH (ECA0100): Xylose ABC transporter, permease protein XylH; xylR (ECA0101): Xylose activator XylR (AraC family).
- cdaR. Sites: TTTTGTGAGTTCTTCCACAGAT at -120 (score 4.4); AGATTTAACCTAATTCCCATTT at -102 (score 3.6). Genes: cdaR (ECA3300): carbohydrate diacid regulator.
- ybiT. Site: TAATGCGCGCCAAATCACATTC at -41 (score 4). Genes: ybiT (ECA3010): ABC transporter ATP-binding protein.
- ychH. Sites: TAGCGTGATTATGAGAACGCTA at -275 (score 3.6); ATCTGTGATCCCTCCCGCAATC at -117 (score 3.8). Genes: ychH (ECA2185): membrane protein.
- tcyP. Site: TGACGTTATCTGCTGCACCCAT at -176 (score 3.7). Genes: tcyP (ECA2410): L-cystine uptake protein TcyP.
- msrB-b1777. Site: TTATGTGATACACATCACAATT at -135 (score 5.6). Genes: msrB (ECA2343): methionine sulfoxide reductase B; b1777 (ECA2342): conserved hypothetical protein.
- yejG. Sites: ATTCGTGATCAGTTTGGCATTA at -178 (score 4); TGTTGTTTTTTTGTTCACGAAA at -101 (score 3.8). Genes: yejG (ECA2740): hypothetical protein.
- yffB-dapE. Site: TTCTGCAACGCAGTTCACAGTA at -138 (score 3.7). Genes: yffB (ECA1292): FIG138056: a glutathione-dependent thiol reductase; dapE (ECA1291): N-succinyl-L,L-diaminopimelate desuccinylase (EC 3.5.1.18).
- raiA. Site: AAAAGCGATCAATCTCACGCTT at -86 (score 4). Genes: raiA (ECA3349): stationary phase translation inhibitor and ribosome stability factor.
- grcA. Site: AAAATTGATTTAAGTCAAAGAT at -199 (score 4). Genes: grcA (ECA3288): Autonomous glycyl radical cofactor.
- ygbI. Site: TGTGGTGATTTTTATCACATAA at -267 (score 4.8). Genes: ygbI (ECA4325): Hypothetical transcriptional regulator ygbI.
- ygbJ-ygbK. Site: TTATGTGATAAAAATCACCACA at -92 (score 4.5). Genes: ygbJ (ECA4327): D-beta-hydroxybutyrate dehydrogenase (EC 1.1.1.30); ygbK (ECA4328): hypothetical protein.
- elbB-mtgA. Site: ATGTGTGATGTAGATTAGTGTT at -72 (score 3.7). Genes: elbB (ECA0316): sigma cross-reacting protein 27A (SCRP-27A); mtgA (ECA0317): monofunctional biosynthetic peptidoglycan transglycosylase.
- yhjE. Site: AATTGTGTGCGATCTCACATAT at -222 (score 4.7). Genes: yhjE (ECA0769): Inner membrane metabolite transport protein YhjE.
- yidA. Site: TTACGTTATACCCGTCATACTT at -228 (score 3.8). Genes: yidA (ECA4428): Phosphatase YidA.
- yifB. Site: AATTGCGACCCATTACGCACAA at -144 (score 3.9). Genes: yifB (ECA4230): magnesium chelatase family protein.
- cstA2-yjiX-yjiA. Site: TATTTTTCTACAGCTAACAAAA at -57 (score 3.7). Genes: cstA2 (ECA1187): Carbon starvation protein A paralog; yjiX (ECA1188): hypothetical protein; yjiA (ECA1189): ATP-binding protein.
- yjtD. Site: AATCGTGATCGATTACACGTCC at -83 (score 3.7). Genes: yjtD (ECA3892): RNA methyltransferase, TrmH family, group 1.
- mlc. Site: ATATGCGCGCTAAATCACATAA at -226 (score 4.4). Genes: mlc (ECA2258): ROK family transcriptional regulatory protein.
- yohJ-yohK. Site: ATTCGTGATCTGTGGCACGTAA at -69 (score 4.5). Genes: yohJ (ECA2828): LrgA family protein; yohK (ECA2829): LrgB family protein.
- yrdA. Site: TTACTCGATCCGTGTCACTTTT at -105 (score 3.6). Genes: yrdA (ECA3993): carbonic anhydrase, family 3.
- ytfQ-ytfR-ytfT-yjfF. Site: TATTGTTAGCCTACTTACCATA at -68 (score 3.7). Genes: ytfQ (ECA4236): Putative sugar ABC transport system, periplasmic binding protein YtfQ precursor; ytfR (ECA4235): Putative sugar ABC transport system, ATP-binding protein YtfR (EC 3.6.3.17); ytfT (ECA4234): Putative sugar ABC transport system, permease protein YtfT; yjfF (ECA4233): Putative sugar ABC transport system, permease protein YjfF.
- mtlA-mtlD-mtlR. Sites: TTTTGTGAAGTAAATCACCTAT at -230 (score 5.1); TTGTGTGATTTTTGTCACGTTG at -186 (score 4.5). Genes: mtlA (ECA0087): PTS system, mannitol-specific IIC component (EC 2.7.1.69) / PTS system, mannitol-specific IIB component (EC 2.7.1.69) / PTS system, mannitol-specific IIA component (EC 2.7.1.69); mtlD (ECA0088): Mannitol-1-phosphate 5-dehydrogenase (EC 1.1.1.17); mtlR (ECA0089): Mannitol operon repressor.
- pdhR-aceE-aceF. Sites: ATTGGTGATTTAGCTCAAGGTC at -120 (score 3.7); TTTTGAAATTGGTATTACCAAT at -55 (score 3.4). Genes: pdhR (ECA3790): Transcriptional repressor for pyruvate dehydrogenase complex; aceE (ECA3789): Pyruvate dehydrogenase E1 component (EC 1.2.4.1); aceF (ECA3788): Dihydrolipoamide acetyltransferase component of pyruvate dehydrogenase complex (EC 2.3.1.12).
- rpoS. Site: AAATCTGATAATCATCAAGCAT at -261 (score 3.8). Genes: rpoS (ECA3530): RNA polymerase sigma factor RpoS.
- argC-argB-argH. Site: TATTTTGAATAAAAATACAATA at -159 (score 3.5). Genes: argC (ECA0192): N-acetyl-gamma-glutamyl-phosphate reductase (EC 1.2.1.38); argB (ECA0193): Acetylglutamate kinase (EC 2.7.2.8); argH (ECA0194): Argininosuccinate lyase (EC 4.3.2.1).
- adhE. Site: AAGTTCGATGTTGATCACAAAA at -315 (score 4.5). Genes: adhE (ECA2326): Alcohol dehydrogenase (EC 1.1.1.1); Acetaldehyde dehydrogenase (EC 1.2.1.10).
- serC-aroA. Site: AAGTATGACGGGTATAAAAATG at -78 (score 3.5). Genes: serC (ECA2594): Phosphoserine aminotransferase (EC 2.6.1.52); aroA (ECA2593): 5-Enolpyruvylshikimate-3-phosphate synthase (EC 2.5.1.19).
- trg. Site: AAACGTGATCGGGATCGCATCG at -169 (score 4.3). Genes: trg (ECA1683): Methyl-accepting chemotaxis protein III (ribose and galactose chemoreceptor protein).
- gdhA. Site: TTTTGTTATATAACAAAAACTT at -234 (score 3.6). Genes: gdhA (ECA0051): NADP-specific glutamate dehydrogenase (EC 1.4.1.4).
- hupB. Site: AATAGTGACCTGTCGCAAAAAC at -203 (score 3.9). Genes: hupB (ECA1151): HU, DNA-binding transcriptional regulator, beta subunit.
- fepA. Site: AATTTTGATGAAACTACCACAA at -64 (score 3.8). Genes: fepA (ECA3781): iron-enterobactin outer membrane transporter.
- acnB. Site: TTATGTGAACGAATTAACAATC at -163 (score 4.3). Genes: acnB (ECA3778): Aconitate hydratase 2 (EC 4.2.1.3).
- cyaA. Site: AGGTGTTAAATTGATCACGTTT at -118 (score 4). Genes: cyaA (ECA4187): Adenylate cyclase (EC 4.6.1.1).
- ugpB. Site: TATCGCGATACAGTTCATCACT at -145 (score 3.5). Genes: ugpB (ECA2429): Glycerol-3-phosphate ABC transporter, periplasmic glycerol-3-phosphate-binding protein (TC 3.A.1.1.3).
- gntT. Sites: TAGTTTGATCTCTATCTCAAAA at -297 (score 4.6); TATCATGATACCGGTAACAAGT at -227 (score 3.4); GGGTGTGACAAAAATCACAAAT at -203 (score 4.1). Genes: gntT (ECA1840): gluconate transporter.
- nirB-nirD. Site: AAGCGTGCTATAGATCTCACTT at -186 (score 4.2). Genes: nirB (ECA4079): nitrite reductase (NAD(P)H) subunit; nirD (ECA4080): nitrite reductase small subunit.
- dcuB. Sites: TATTGCGAGCGAGATCTTTTAT at -296 (score 3.5); TTAATAGATTTAGATCAAGAAA at -247 (score 3.5). Genes: dcuB (ECA1533): C4-dicarboxylate transporter DcuB.
- aceB-aceA. Site: TTTTTTAATTTTAATCTTCATT at -185 (score 3.3). Genes: aceB (ECA3991): malate synthase A; aceA (ECA3990): isocitrate lyase.
- hupA. Site: AAACGTGATTTAAGGCCTGAAA at -197 (score 3.3). Genes: hupA (ECA0238): DNA-binding protein HU-alpha (HU-2).
